Organism: Paenarthrobacter aurescens (strain TC1)

Member: tRNA (guanine-N(7)-)-methyltransferase, gene trmB (AAur_3557), UniProt A1RAI8, EC 2.1.1.33
  guanosine(46) in tRNA + S-adenosyl-L-methionine = N(7)-methylguanosine(46) in tRNA + S-adenosyl-L-homocysteine [RHEA:42708]
  Evidence for the pathway: by sequence model

Pathway: N(7)-methylguanine-tRNA biosynthesis (trna modification) in Paenarthrobacter aurescens (strain TC1).
